Source: MetaCyc pathway diagram

Processes:
1. H+ + GTP + MoO2-molybdopterin cofactor => guanylyl molybdenum cofactor + diphosphate
   catalysed by: MobA

The pathway described above is: guanylyl molybdenum cofactor biosynthesis

Identifier: PWY-5964
